An enzyme

Reaction:
- (1E,4S,5E,7R)-germacra-1(10),5-dien-11-ol + H2O = (-)-geosmin + acetone

Reactions in KEGG:
- trans,trans-Farnesyl diphosphate + 2 H2O <=> Geosmin + Diphosphate + Acetone (R08543)
- (1E,4S,5E,7R)-Germacra-1(10),5-dien-11-ol + H2O <=> Geosmin + Acetone (R09487)

Substrates:
- (1E,4S,5E,7R)-germacra-1(10),5-dien-11-ol; H2O

Products:
- (-)-geosmin; acetone

Pathways:
- Sesquiterpenoid and triterpenoid biosynthesis (map00909)
- Biosynthesis of secondary metabolites (map01110)

Name of this enzyme: geosmin synthase
EC 4.1.99.16
Class: Lyases > Carbon-carbon lyases > Other carbon-carbon lyases
Systematic name: germacradienol geosmin-lyase (acetone-forming)

Comment:
- Requires Mg2+. Geosmin is the cause of the characteristic smell of moist soil. It is a bifunctional enzyme. The N-terminal part of the enzyme is EC 4.2.3.22, germacradienol synthase, and forms germacradienol from FPP. The C-terminal part of the enzyme catalyses the conversion of germacradienol to geosmin via (1S,4aS,8aS)-1,4a-dimethyl-1,2,3,4,4a,5,6,8a-octahydronaphthalene.

Orthologs:
- germacradienol/geosmin synthase (cyc2, K10187)

History:
- EC 4.1.99.16 created 2011

References:
- Jiang J et al. Geosmin biosynthesis. Streptomyces coelicolor germacradienol/germacrene D synthase converts farnesyl diphosphate to geosmin. J Am Chem Soc 128:8128-9 (2006) PMID:16787064
- Cane DE et al. Geosmin biosynthesis in Streptomyces avermitilis. Molecular cloning, expression,  and mechanistic study of the germacradienol/geosmin synthase. J Antibiot (Tokyo) 59:471-9 (2006) PMID:17080683
- Jiang J et al. Biosynthesis of the earthy odorant geosmin by a bifunctional Streptomyces coelicolor enzyme. Nat Chem Biol 3:711-5 (2007) PMID:17873868
